A mathematical model

Component R
  values: R = 0.00077 picomolar
  d(R)/dtime = DR * pi_C - DB / pi_C * R
Component B
  values: B = 0.00073 picomolar
  d(B)/dtime = DB / pi_C * R - kB * B + f
  f = {0.0001 if time > 20 and time <= 80; otherwise 0}
Component C
  values: C = 0.00091 picomolar
  d(C)/dtime = DC * pi_L - DA * pi_C * C
Component pi_L
  values: k1 = 0.01 second order rate constant, k2 = 10 first order rate constant, k3 = 0.00058 second order rate constant, k4 = 0.017 first order rate constant, K = 10 picomolar, ko = 0.35 first order rate constant, Io = 0 flux, IL = 0 flux, rL = 1000 flux, KOP = 200000 picomole day picomole cells, KLP = 3e+06 picomole picomole cells
  pi_L = k3 / k4 * KLP * pi_P * B / (1 + k3 * K / k4 + k1 / (k2 * ko) * (KOP / pi_P * R + Io)) * (1 + IL / rL)
Component model_parameters
  values: DA = 0.7 first order rate constant, DC = 0.0021 flux, DR = 0.0007 flux, kB = 0.189 first order rate constant, f0 = 0.05, dB = 0.7 first order rate constant, IP = 0 flux, kP = 86 first order rate constant, C_s = 0.005 picomolar, SP = 250 flux, k5 = 0.02 second order rate constant, k6 = 3 first order rate constant
  DB = f0 * dB
  pi_C = (C + f0 * C_s) / (C + C_s)
  pi_P = (P + P_0) / (P + P_s)
  P = IP / kP
  P_0 = SP / kP
  P_s = k6 / k5

This is Modeling the interactions between osteoblast and osteoclast activities in bone remodeling (CellML model).

Publication: PMID 15234198

Please note that the CellML model presented here (variant 1) represents an extension of the core model (version 1) such that osteoblasts are being added at a constant rate from day 20 to day 80.
Bone is a dynamic, living tissue whose structure and shape are continually adjusting to provide a structural framework. In addition to its supporting function, bone also represents the principal site of hematopoiesis. Bone comprises a unique composite of living cells embedded within a three dimensional, mineralised, honeycomb like structure. Even after the skeletal growth is complete, bone remodelling continues. This complex process is carried out by two types of cells; osteoclasts and osteoblasts. Osteoclasts are responsible for the resorption of mineralised bone, while osteoblasts are responsible for the synthesis of bone matrix. The interaction between osteoblasts and osteoclasts is known as coupling, and it is essential for maintaining a balance between the rates of bone loss and gain. Metabolic bone diseases occur when a biochemical or cellular link in this regulated network is disrupted. One such disease is osteoporosis, characterised by rapid bone loss together with the spontaneous fracturing of the remaining bone.
In the paper described here, Lemaine et al. present a mathematical model of the interactions which occur between osteoblasts and osteoclasts in the process of bone remodelling. Using this model the authors were able to simulate skeletal disease by inserting dysfunctional connections in the coupling network to explore different disease hypotheses.
The complete original paper reference is cited below:
Modeling the interactions between osteoblast and osteoclast activities in bone remodeling, Vincent Lemaire, Frank L. Tobin, Larry D. Greller, Carolyn R. Cho, and Larry J. Suva, 2004, Journal of Theoretical Biology, 229, 293-309. PubMed ID: 15234198